Levallorphan Action Pathway
Source: PathBank, through Pathway Commons. Organism: Homo sapiens.
Genes (36): ABCC8, ALG10B, ATP1A1, ATP1A2, ATP1A3, ATP1A4, ATP1B1, ATP1B2, ATP1B3, CACNA1A, CACNA1C, CACNA1G, CACNA1H, CACNA2D2, CACNB1, CHRNA4, CHRNB2, FXYD2, GRIN1, GRIN2A, GRIN3A, KCND2, KCNE2, KCNH2, KCNIP2, KCNQ2, KCNQ3, KCNQ4, KCNQ5, ORAI1, SCN10A, SCN1B, SCN5A, SNTA1, SNTB1, SNTB2
Small molecules (3): calcium(2+); potassium(1+); sodium(1+)
Pathway Commons derived these pairs by rule from the database's reactions. Any PMIDs belong to those reactions, and may not test the pair.

Network:
Each of ABCC8, KCND2, KCNE2, KCNH2, KCNIP2 catalyses a step that precedes the step catalysed by ATP1A1, ATP1A2, ATP1A3, ATP1A4, ATP1B1, ATP1B2, ATP1B3, FXYD2 [PMID 2430951, 2477373, 2559024, 2838329, 8798450, 8918259 and 64 more].
ALG10B catalyses a step that precedes the step catalysed by ATP1A1, ATP1A2, ATP1A3, ATP1A4, ATP1B1, ATP1B2, ATP1B3, FXYD2.
Each of ATP1A1, ATP1A2, ATP1A3, ATP1A4, ATP1B1, ATP1B2, ATP1B3, FXYD2 catalyses a step that precedes the step catalysed by CHRNA4, CHRNB2, SCN10A, SCN1B, SCN5A [PMID 1309946, 1325650, 2430951, 2477373, 2559024, 2838329 and 51 more]; SNTA1, SNTB1, SNTB2.
Each of CHRNA4, CHRNB2 catalyses a step that precedes the step catalysed by ATP1A1, ATP1A2, ATP1A3, ATP1A4, ATP1B1, ATP1B2, ATP1B3, FXYD2 [PMID 1309946, 1325650, 2430951, 2477373, 2559024, 2838329 and 51 more].
Each of ABCC8, KCND2, KCNE2, KCNH2, KCNIP2 controls transport of the chemical potassium(1+) [PMID 9023774, 9230439, 9452476, 9831708, 10025409, 10219239 and 51 more].
ALG10B controls transport of the chemical potassium(1+).
Each of CACNA1A, CACNB1, GRIN1, GRIN2A, ORAI1 controls transport of the chemical calcium(2+) [PMID 1309948, 2457808, 2844759, 5961668, 6218823, 8107964 and 49 more].
Each of CACNA1C, CACNA2D2 controls transport of the chemical calcium(2+) [PMID 1309948, 2457808, 2844759, 5961668, 6218823, 7641683 and 63 more].
Each of CACNA1G, CACNA1H, GRIN3A, KCNQ2, KCNQ3, KCNQ4, KCNQ5 controls transport of the chemical calcium(2+).
Each of CHRNA4, CHRNB2 controls transport of the chemical sodium(1+) [PMID 1309946, 1325650, 7720699, 8626462, 8987816, 9037075 and 38 more]; potassium(1+); calcium(2+) [PMID 1309948, 2457808, 2844759, 5961668, 6218823, 8107964 and 49 more].
Each of SCN10A, SCN1B, SCN5A controls transport of the chemical sodium(1+) [PMID 1309946, 1325650, 7720699, 8626462, 8987816, 9037075 and 38 more].
Each of SNTA1, SNTB1, SNTB2 controls transport of the chemical sodium(1+).
Found in complexes with one another: ATP1A1, ATP1A2, ATP1A3, ATP1A4, ATP1B1, ATP1B2, ATP1B3, FXYD2 [PMID 14681455, 18075585, 19542013, 21228272, 25772291, 35803952 and 1 more].
Found in complexes with one another: CACNA1A, CACNA2D2, CACNB1.
Found in complexes with one another: GRIN1, GRIN2A, GRIN3A [PMID 14681455, 18184566, 19793963, 22246434, 24386575, 25556790 and 1 more].
Found in complexes with one another: CHRNA4, CHRNB2 [PMID 12202488].
Found in complexes with one another: KCND2, KCNIP2 [PMID 11747815, 14681455].
Found in complexes with one another: SCN10A, SCN1B.